EC 1.17.4.4: vitamin-K-epoxide reductase (warfarin-sensitive) (BRENDA) (part 4 of 7)

Function (continued):
- malfunction (vitamin K antagonists (VKAs), such as warfarin, function by impairing the biosynthesis of vitamin K-dependent (VKD) clotting factors through the inhibition of vitamin K epoxide reductase (VKOR). The challenge of VKAs therapy is their narrow therapeutic index and highly variable dosing requirements, which are partially due to the genetic variations of VKOR); Homo sapiens [Chen 2021]
- malfunction (warfarin interfers with the vitamin K cycle by inhibiting VKOR thus limiting the available activated hydroquinone cofactor and functionally impeding various blood clotting proteins that are dependent on gamma-carboxyglutamate residues); Homo sapiens [Van Horn 2013]
- metabolism (VKOR contributes to an oxidizing endoplasmic reticulum environment under conditions of endoplasmic reticulum oxidoreductin and peroxiredoxin IV deficiency); Homo sapiens [Rutkevich 2012]
- metabolism (VKORC1 is the key enzyme of the classical vitamin K cycle by which vitamin K-dependent proteins are gamma-carboxylated by the hepatic gamma-glutamyl carboxylase); Mus musculus [Caspers 2015]
- metabolism (VKORC1L1 is chiefly responsible for antioxidative function by reduction of vitamin K to prevent damage by intracellular reactive oxygen species); Mus musculus [Caspers 2015]
- metabolism (a key enzyme in the vitamin K cycle); Homo sapiens, Mus musculus [Tew 2017]
- metabolism (in vivo VKORC1L1 reduces vitamin K epoxide to support vitamin K-dependent carboxylation as efficiently as does VKORC1); Homo sapiens [Tie 2014]
- metabolism (one of the key enzymes in the vitamin K cycle, which is essential for posttranslational modification of vitamin K-dependent proteins. Essential enzyme for vitamin K-dependent carboxylation); Homo sapiens [Sinhadri 2017]
- metabolism (posttranslocational protein folding in the Gram-positive biofilm-forming actinobacterium Actinomyces oris is mediated by a membrane-bound thiol-disulfide oxidoreductase named MdbA, which catalyzes oxidative folding of nascent polypeptides transported by the Sec translocon. Reoxidation of MdbA involves a bacterial vitamin K epoxide reductase (VKOR)-like protein); Actinomyces oris [Luong 2017]
- metabolism (the enzyme plays important roles in redox regulation. The enzyme is involved in resistance to salt or drought stress. Down- and up-regulation of the enzyme in vivo changes the activities of antioxidant enzymes and results in differential accumulation of reactive oxygen species); Solanum lycopersicum [Yu 2016]
- metabolism (the major function of VKOR changes to support blood coagulation through the vitamin K cycle. This cycle begins with the gamma-carboxylation of selected glutamic acids in several coagulation factors, a posttranslational modification required for their activity. The gamma-carboxylation is driven by the epoxidation of the vitamin K hydroquinone, which is regenerated by VKOR to complete the vitamin K cycle); Homo sapiens [Li 2020]
- metabolism (vitamin K 2,3-epoxide reductase family enzymes are the gatekeepers between nutritionally acquired K vitamins and the vitamin K cycle responsible for posttranslational modifications that confer biological activity upon vitamin K-dependent proteins with crucial roles in hemostasis, bone development and homeostasis, hormonal carbohydrate regulation and fertility); Homo sapiens [Bevans 2015]
- metabolism (vitamin K cycle, overview); Homo sapiens [Van Horn 2013]
- metabolism (vitamin K is a family of 2-methyl-1,4-naphthoquinone derivatives, which include the naturally occurring phylloquinone (vitamin K1) and menaquinones (vitamin K2), and the synthetic menadione (vitamin K3). Menaquinones differ from phylloquinone in that the side chain at the 3-position comprises a number of repeating prenyl units rather than the semi-saturated phytyl chain); Homo sapiens [Chen 2021]
- physiological function (VKORC1 is an essential element involved in the correct gamma-carboxylation of vitamin K-dependent proteins such as Gas6, matrix-GLA protein and osteocalcin, as well as hemostatic proteins C, S and Z and coagulation factors II, VII, IX and X. vitamin K 2,3-epoxide reductase complex subunit 1, VKORC1, is a key protein in the vitamin K cycle, it is regulated by microRNA miR-133a, overview. Vitamin K 2,3-epoxide reductase complex subunit 1 is a relevant molecule for cardiovascular diseases, since it plays a role in soft tissue calcification); Homo sapiens [Perez-Andreu 2012]
- physiological function (function of VKORC1 is to regenerate vitamin K and vitamin K hydroquinone from vitamin K 2,3-epoxide, a byproduct of the vitamin K-dependent gamma carboxylation reaction); Rattus norvegicus [Hodroge 2011]
- physiological function (human herpesvirus 8 viral interleukin-6 interacts with splice variant 2 of vitamin K epoxide reductase complex subunit 1, VKORC1v2, via the C-terminal residues 31-39 of the enzyme in the endoplasmic reticulum lumen, interaction analysis, VKORC1v2 to intracellular retention of endogenously expressed vIL-6, detailed overview); Homo sapiens [Chen 2012]
- physiological function (the enzyme is regulated by microRNA miR-133a, which may have potential importance for anticoagulant therapy or aortic calcification. miR-133a levels correlate inversely with VKORC1 mRNA levels in 23 liver samples from healthy subjects); Homo sapiens [Perez-Andreu 2012]
- physiological function (the major function of VKOR changes to support blood coagulation through the vitamin K cycle. This cycle begins with the gamma-carboxylation of selected glutamic acids in several coagulation factors, a posttranslational modification required for their activity. The gamma-carboxylation is driven by the epoxidation of the vitamin K hydroquinone, which is regenerated by VKOR to complete the vitamin K cycle); Homo sapiens [Li 2020]
- physiological function (the vitamin K epoxide reductase (VKORC1) enzyme is of primary importance in many physiological processes, i.e. blood coagulation, energy metabolism, and arterial calcification prevention, due to its role in the vitamin K cycle. VKORC1 catalyzes reduction of vitamin K epoxide to quinone and then to hydroquinone); Homo sapiens [Chatron 2020]
- physiological function (the vitamin K oxidoreductase reduces vitamin K to support the carboxylation and consequent activation of vitamin K-dependent proteins); Homo sapiens [Rishavy 2011]
- physiological function (vitamin K 2,3-epoxide reductase complex subunit 1 is an essential enzyme for proper function of blood coagulation); Homo sapiens [Bevans 2013]
- physiological function (vitamin K dependent oxidative protection is independent of VKOR inhibition by warfarin and GGCX inhibition by 2-chloro-vitamin K1, which indicated that vitamin K plays potential physiological roles outside of the realm of carboxylation. The hVKORL1, EC 11.4.2, turnover rate for vitamin K 2,3-epoxide reductase activity is significantly slower than for hVKOR); Homo sapiens [Van Horn 2013]
- physiological function (vitamin K epoxide reductase (VKOR), an endoplasmic reticulum membrane protein, is the key enzyme for vitamin K-dependent carboxylation, a posttranslational modification that is essential for the biological functions of coagulation factors. VKOR is the target of the most widely prescribed oral anticoagulant, warfarin); Homo sapiens [Wu 2018]
- physiological function (vitamin K epoxide reductase contributes to protein disulfide formation and redox homeostasis within the endoplasmic reticulum,depletion of the activity results in cell death, both peroxiredoxin IV and VKOR support cell growth and viability in the face of endoplasmic reticulum oxidoreductin depletion); Homo sapiens [Rutkevich 2012]
- physiological function (vitamin K epoxide reductase is essential for the production of reduced vitamin K that is required for modification of vitamin K-dependent proteins); Homo sapiens [Tie 2012]

Expression:
- down-regulated (level of vkorc1l1 expression is the highest at 4-cell stage, diminishing at Prim-5 stage and remaining stable afterward); Danio rerio [Fernandez 2015]
- down-regulated (miR-133a miRNA targeting the enzyme in HepG2 cells reduces VKORC1 mRNA expression in a dose-dependent manner, quantitative reverse transcriptasepolymerase chain reaction expression analysis. miR-133a interacts with the 3'-UTR of VKORC1); Homo sapiens [Perez-Andreu 2012]
- down-regulated (micro-RNA miR-133a interacts with the 3'-UTR of VKORC1. Transfection of miRNA precursors of miR-133a in HepG2 cells reduces VKORC1 mRNA expression. miR-133a levels correlate inversely with VKORC1 mRNA levels in 23 liver samples from healthy subjects); Homo sapiens [Perez-Andreu 2012]
- up-regulated (Vkorc1 is detected at 4-cell stage but shows an expression peak at 72-96 h post fertilization, and a lower and stable gene expression value afterward. Significantly overexpressed in differentiating (T1M) but not in mineralizating (T3M) cells); Danio rerio [Fernandez 2015]
- up-regulated (expression is upregulated by salt or drought stress); Solanum lycopersicum [Yu 2016]
- up-regulated (level of vkorc1l1 expression is the highest at 4-cell stage, diminishing at Prim-5 stage and remaining stable afterward. Significantly overexpressed in differentiating cells (T1M) but not in mineralizating (T3M) cells); Danio rerio [Fernandez 2015]
- up-regulated (puerarin upregulates the expression in warfarin-treated rats); Rattus norvegicus [Ge 2017]

Localisation:
- immunofluorescence confocal imaging of VKOR in live mammalian cells and PEGylation of VKOR's endogenous cytoplasmic-accessible cysteines in intact microsomes are used to probe the membrane topology of human VKOR. A loop sequence between the first and second transmembrane (TM) domain of VKOR is located in the cytoplasm, supporting a 3-TM topological structure of human VKOR; Homo sapiens [Wu 2018]
- chloroplast; Solanum lycopersicum [Yu 2016]
- endoplasmic reticulum; Homo sapiens [Garcia 2008]
- endoplasmic reticulum (ER membrane localisation, the enzyme has a typical ER retention signal, KAKRH at the C-terminus of the protein which is indispensable to activity); Homo sapiens [Sinhadri 2017]
- endoplasmic reticulum (integral membrane enzyme of the endoplasmic reticulum); Homo sapiens [Jaenecke 2015]
- endoplasmic reticulum (integral protein); Homo sapiens, Rattus norvegicus [Wallin 2004]
- endoplasmic reticulum (topology with large loop between transmembrane one and two facing the lumen of the endoplasmic reticulum (ER). A redox sensitive green fluorescent protein is fused to the N- or C-terminus to show that these regions face the cytosol, and introduction of glycosylation sites along with mixed disulfide formation with thioredoxin-like transmembrane protein (TMX) demonstrate ER localization of the major loop); Homo sapiens [Cao 2016]
- endoplasmic reticulum (transmembrane protein); Homo sapiens [Rost 2004]
- endoplasmic reticulum membrane; Rattus norvegicus, Homo sapiens [Wajih 2006, Li 2020]
- endoplasmic reticulum membrane (VKOR is an integral endoplasmic reticulum membrane protein, transmembrane topology model analysis); Homo sapiens [Wu 2018]
- endoplasmic reticulum membrane (integral membrane protein, topology, overview); Homo sapiens [Van Horn 2013]
- endoplasmic reticulum membrane (membrane topology, overview); Mus musculus, Rattus norvegicus [Oldenburg 2006]
- endoplasmic reticulum membrane (membrane topology, type III membrane protein, overview); Homo sapiens [Tie 2005]
- endoplasmic reticulum membrane (splice variant 2 of vitamin K epoxide reductase complex subunit 1 adopts a single-transmembrane topology placing the C tail in the endoplasmic reticulum lumen); Homo sapiens [Chen 2012]
- endoplasmic reticulum membrane (the N-terminus of VKOR resides in the endoplasmic reticulum lumen, whereas its C-terminus is in the cytoplasm, three- and four-transmembrane domain topology models, overview); Homo sapiens [Tie 2012]
- endoplasmic reticulum membrane (the enzyme contains a VKOR CXXC motif); Homo sapiens [Rutkevich 2012]
- endoplasmic reticulum membrane (the enzyme possesses 3 or 4 transmembrane alpha-helices and a large cytoplasmic loop, membrane topology, overview); Homo sapiens [Oldenburg 2006]
- membrane; Rattus norvegicus, Homo sapiens [Hodroge 2011, Bevans 2013, Perez-Andreu 2012, Chen 2021]
- membrane (VKOR is an integral membrane protein); Homo sapiens [Rishavy 2011]
- membrane (VKORC1L1 is a four-transmembrane domain protein with both its termini located in the cytoplasm); Homo sapiens [Tie 2014]
- membrane (contains at least one transmembrane domain); Homo sapiens [Li 2004]
- membrane (integral protein); Homo sapiens [Chu 2006]
- membrane (intramembrane enzyme); Synechococcus sp. JA-2-3B'a(2-13) [Liu 2014]
- membrane (intregral membrane enzyme); Xenopus tropicalis, Homo sapiens, Takifugu rubripes [Li 2020]
- membrane (topological view of the the membrane spanning enzyme with these four exoplasmic cysteine residues); Actinomyces oris [Luong 2017]
- membrane (transmembrane protein); Homo sapiens [Garcia 2008]
- microsome; Rattus norvegicus, Bos taurus, Mus musculus, Homo sapiens, Sus scrofa, Ovis aries, Canis lupus familiaris, Equus caballus, Mus musculus domesticus, Gallus gallus, Anas platyrhynchos, Struthio camelus, Bubo scandiacus, Bubo virginianus, Xenopus tropicalis, Takifugu rubripes [Preusch 1984, Friedman 1980, Soute 1992, Mukharji 1985, Wallin 1997, Guenthner 1998, Begent 2001, Hildebrandt 1984, Gardill 1990, Whitlon 1978, Wallin 2001, Wallin 2003, Wilson 2003, Hallgren 2006, Lasseur 2005, Lasseur 2006, Wajih 2006, Lasseur 2007, Tie 2008, Choppin 2009, Hodroge 2011, Watanabe 2010, Matagrin 2013, Caspers 2015, Chatron 2020]
- microsome; further papers [Li 2020, Chen 2021]
- microsome (integral membrane protein); Rattus norvegicus, Bos taurus [Preusch 1984, Siegfried 1983, Friedman 1980, Lee 1984, Silverman 1990, Ryall 1990, Silverman 1988, Hildebrandt 1984, Whitlon 1978]

Source tissue:
- quantitative expression analysis, no enzyme expression in peripheral blood leukocytes, the enzyme is upregulated in tumour tissue, overview; Homo sapiens [Wang 2005]
- artery (mainly in vascular endothelium); Homo sapiens [Wang 2005]
- blood; Homo sapiens [Oner Ozgon 2008]
- brain (highest expression in muscle and brain); Danio rerio [Fernandez 2015]
- brain (highly expressed); Mus musculus [Caspers 2015]
- epithelial cell; Mus musculus [Tew 2017]
- eye (intermediate expression level); Danio rerio [Fernandez 2015]
- eye (intermediate level of expresssion); Danio rerio [Fernandez 2015]
- fibroblast (dermal, low expression rate); Homo sapiens [Wang 2005]
- gill (low expression level); Danio rerio [Fernandez 2015]
- heart (fetal and adult); Homo sapiens [Oldenburg 2006]
- heart (measurement of allelic mRNA expression); Homo sapiens [Wang 2008]
- heart (the enzyme is upregulated in fetal heart and in ventricular aneurysm tissue); Homo sapiens [Wang 2005]
- HEK-293 cell; Homo sapiens [Oldenburg 2005, Sun 2005, Tie 2013, Shen 2017, Wu 2018, Chen 2021]
- HEK-293T cell; Homo sapiens [Fregin 2013, Perez-Andreu 2012]
- Hep-G2 cell; Homo sapiens [Perez-Andreu 2012]
- HUVEC cell; Homo sapiens [Wang 2005]
- kidney; Homo sapiens, Mus musculus, Rattus norvegicus [Rost 2004, Oldenburg 2006]
- kidney (fetal); Homo sapiens [Oldenburg 2006]
- liver; Rattus norvegicus, Bos taurus, Homo sapiens, Mus musculus, Sus scrofa, Ovis aries, Canis lupus familiaris, Equus caballus, Mus musculus domesticus, Gallus gallus, Anas platyrhynchos, Struthio camelus, Bubo scandiacus, Bubo virginianus [Preusch 1984, Siegfried 1983, Friedman 1980, Lee 1984, Silverman 1990, Ryall 1990, Silverman 1988, Soute 1992, Wallin 1997, Guenthner 1998, Begent 2001, Hildebrandt 1984, Gardill 1990, Whitlon 1978, Wallin 2001, Rost 2004, Wallin 2003, Wilson 2003, Wallin 2004, Oldenburg 2006, Lasseur 2006, Wajih 2006, Lasseur 2007, Tie 2008, Berkner 2008]
- liver; further papers [Garcia 2008, Choppin 2009, Hodroge 2011, Watanabe 2010, Matagrin 2013, Perez-Andreu 2012, Ge 2017, Caspers 2015]
- liver (fetal and adult); Homo sapiens [Oldenburg 2006]
- liver (high expression level); Homo sapiens [Van Horn 2013]
- liver (intermediate expression level); Danio rerio [Fernandez 2015]
- liver (measurement of allelic mRNA expression. Genotype effect of 2-fold allelic mRNA expression due to single nucleotide polymorphisms -1639G>A and 1173CHomo sapiens) [Wang 2008]
- liver (significantly low value in the early prenatal period); Homo sapiens [Itoh 2000]
- lung; Mus musculus [Caspers 2015]
- lung (fetal); Homo sapiens [Oldenburg 2006]
- lymphocyte (B lymphocyte, measurement of allelic mRNA expression); Homo sapiens [Wang 2008]
- mammary gland; Mus musculus [Caspers 2015]
- muscle (highest expression in muscle and brain); Danio rerio [Fernandez 2015]
- ovary (highly expressed); Danio rerio [Fernandez 2015]
- pancreas (adult); Homo sapiens [Oldenburg 2006]
- prostate; Mus musculus [Caspers 2015]
- prostate epithelium cell line; Homo sapiens [Tew 2017]
- salivary gland; Mus musculus [Caspers 2015]
- serum; Homo sapiens [Crosier 2009]
- skin (low expression level); Danio rerio [Fernandez 2015]
- spleen (intermediate level of expresssion); Danio rerio [Fernandez 2015]
- stomach (low level of expression); Danio rerio [Fernandez 2015]
- ventricular aneurysm tissue; Homo sapiens [Wang 2005]
- vertebra (intermediate expression level); Danio rerio [Fernandez 2015]
- vertebra (intermediate level of expresssion); Danio rerio [Fernandez 2015]

References:
[Preusch 1984] Preusch, P.C.; Suttie, J.W. Lapachol inhibition of vitamin K epoxide reductase and vitamin K quinone reductase (1984), Arch. Biochem. Biophys., 234, 405-412.
[Siegfried 1983] Siegfried, C.M. Purification and properties of a factor from rat liver cytosol which stimulates vitamin K epoxide reductase (1983), Arch. Biochem. Biophys., 223, 129-139.
[Friedman 1980] Friedman, P.A.; Griep, A.E. In vitro inhibition of vitamin K dependent carboxylation by tetrachloropyridinol and the imidazopyridines (1980), Biochemistry, 19, 3381-3386.
[Lee 1984] Lee, J.J.; Fasco, M.J. Metabolism of vitamin K and vitamin K 2,3-epoxide via interaction with a common disulfide (1984), Biochemistry, 23, 2246-2252.
[Silverman 1990] Silverman, R.B.; Nandi, D.L. Effect of N-ethylmaleimide on beef and rat liver vitamin K1 epoxide reductase (1990), J. Enzyme Inhib., 3, 289-294.
[Ryall 1990] Ryall, R.P.; Nandi, D.L.; Silverman, R.B. Substituted vitamin K epoxide analogues. New competitive inhibitors and substrates of vitamin K1 epoxide reductase (1990), J. Med. Chem., 33, 1790-1797.
[Silverman 1988] Silverman, R.B.; Nandi, D.R. Reduced thioredoxin: a possible physiological cofactor for vitamin K epoxide reductase. Further support for an active site disulfide (1988), Biochem. Biophys. Res. Commun., 155, 1248-1254.
[Soute 1992] Soute, B.M.; Groenen-van Dooren, M.M.; Holmgren, A.; Lundström, J.; Vermeer, C. Stimulation of the dithiol-dependent reductases in the vitamin K cycle by the thioredoxin system. Strong synergistic effects with protein disulphide-isomerase (1992), Biochem. J., 281, 255-259.
[Mukharji 1985] Mukharji, I.; Silverman, R.B. Purification of a vitamin K epoxide reductase that catalyzes conversion of vitamin K 2,3-epoxide to 3-hydroxy-2-methyl-3-phytyl-2,3-dihydronaphthoquinone (1985), Proc. Natl. Acad. Sci. USA, 82, 2713-2717.
[Wallin 1997] Wallin, R.; Guenthner, T.M. Purification of warfarin-sensitive vitamin K epoxide reductase (1997), Methods Enzymol., 282, 396-408.
[Guenthner 1998] Guenthner, T.M.; Cai, D.; Wallin, R. Co-purification of microsomal epoxide hydrolase with the warfarin-sensitive vitamin K cycle (1998), Biochem. Pharmacol., 55, 169-175.
[Begent 2001] Begent, L.A.; Hill, A.P.; Steventon, G.B.; Hutt, A.J.; Pallister, C.J.; Cowell, D.C. Characterization and purification of the vitamin K1 2,3 epoxide reductase system from rat liver (2001), J. Pharm. Pharmacol., 53, 481-486.
[Hildebrandt 1984] Hildebrandt, E.F.; Preusch.P.C.; Patterson, J.L.; Suttie, J.W. Solubilization and characterization of vitamin K epoxide reductase from normal and warfarin-resistant rat liver microsomes (1984), Arch. Biochem. Biophys., 228, 480-492.
[Gardill 1990] Gardill, S.L.; Suttie, J.W. Vitamin K epoxide and quinone reductase activities. Evidence for reduction by a common enzyme (1990), Biochem. Pharmacol., 40, 1055-1061.
[Whitlon 1978] Whitlon, D.S.; Sadowski, J.A.; Suttie, J.W. Mechanism of coumarin action: significance of vitamin K epoxide reductase inhibition (1978), Biochemistry, 17, 1371-1377.
[Wallin 2001] Wallin, R.; Hutson, S.M.; Cain, D.; Sweatt, a.; Sane, D.C. A molecular mechanism for genetic warfarin resistance in the rat (2001), FASEB J., 15, 2542-2544.
[Rost 2004] Rost, S.; Fregin, A.; Ivaskevicius, V.; Conzelmann, E.; Hortnagel, K.; Pelz, H.J.; Lappegard, K.; Seifried, E.; Scharrer, I.; Tuddenham, E.G.; Müller, C.R.; Strom, T.M.; Oldenburg, J. Mutations in VKORC1 cause warfarin resistance and multiple coagulation factor deficiency type 2 (2004), Nature, 427, 537-541.
[Li 2004] Li, T.; Chang, C.Y.; Jin, D.Y.; Lin, P.J.; Khvorova, A.; Stafford, D.W. Identification of the gene for vitamin K epoxide reductase (2004), Nature, 427, 541-544.
[Wallin 2003] Wallin, R.; Sane, D.C.; Hutson, S.M. Vitamin K 2,3-epoxide reductase and the vitamin K-dependent gamma-carboxylation system (2003), Thromb. Res., 108, 221-226.
[Wilson 2003] Wilson, C.R.; Sauer, J.M.; Carlson, G.P.; Wallin, R.; Ward, M.P.; Hooser, S.B. Species comparison of vitamin K1 2,3-epoxide reductase activity in vitro: kinetics and warfarin inhibition (2003), Toxicology, 189, 191-198.
[Wallin 2004] Wallin, R.; Hutson, S.M. Warfarin and the vitamin K-dependent gamma-carboxylation system (2004), Trends Mol. Med., 10, 299-302.
[Oldenburg 2006] Oldenburg, J.; Bevans, C.G.; Mueller, C.R.; Watzka, M. Vitamin K epoxide reductase complex subunit 1 (VKORC1): the key protein of the vitamin K cycle (2006), Antioxid. Redox Signal., 8, 347-353.
[Hallgren 2006] Hallgren, K.W.; Qian, W.; Yakubenko, A.V.; Runge, K.W.; Berkner, K.L. r-VKORC1 expression in factor IX BHK cells increases the extent of factor IX carboxylation but is limited by saturation of another carboxylation component or by a shift in the rate-limiting step (2006), Biochemistry, 45, 5587-5598.
[Oldenburg 2005] Oldenburg, J. VKORC1: The little big protein (2005), Blood, 106, 3683-3684.
[Sun 2005] Sun, Y.M.; Jin, D.Y.; Camire, R.M.; Stafford, D.W. Vitamin K epoxide reductase significantly improves carboxylation in a cell line overexpressing factor X (2005), Blood, 106, 3811-3815.
[Lasseur 2005] Lasseur, R.; Longin-Sauvageon, C.; Videmann, B.; Billeret, M.; Berny, P.; Benoit, E. Warfarin resistance in a french strain of rats (2005), J. Biochem. Mol. Toxicol., 19, 379-385.
[Lasseur 2006] Lasseur, R.; Grandemange, A.; Longin-Sauvageon, C.; Berny, P.; Benoit, E. Heterogeneity of the coumarin anticoagulant targeted vitamin K epoxide reduction system. Study of kinetic parameters in susceptible and resistant mice (Mus musculus domesticus) (2006), J. Biochem. Mol. Toxicol., 20, 221-229.
[Tie 2005] Tie, J.K.; Nicchitta, C.; von Heijne, G.; Stafford, D.W. Membrane topology mapping of vitamin K epoxide reductase by in vitro translation/cotranslocation (2005), J. Biol. Chem., 280, 16410-16416.
[Wajih 2006] Wajih, N.; Hutson, S.M.; Wallin, R. Disulfide dependent protein folding is linked to operation of the vitamin K cycle in the endoplasmic reticulum: A protein disulfide isomerase-VKORC1 redox enzyme complex appears to be responsible for vitamin K1 2,3-epoxide reduction (2006), J. Biol. Chem., 282, 2626-2635.
[Wang 2005] Wang, Y.; Zhen, Y.; Shi, Y.; Chen, J.; Zhang, C.; Wang, X.; Yang, X.; Zheng, Y.; Liu, Y.; Hui, R. Vitamin K epoxide reductase: a protein involved in angiogenesis (2005), Mol. Cancer Res., 3, 317-323.
[Chu 2006] Chu, P.H.; Huang, T.Y.; Williams, J.; Stafford, D.W. Purified vitamin K epoxide reductase alone is sufficient for conversion of vitamin K epoxide to vitamin K and vitamin K to vitamin KH2 (2006), Proc. Natl. Acad. Sci. USA, 103, 19308-19313.
[Wang 2008] Wang, D.; Chen, H.; Momary, K.M.; Cavallari, L.H.; Johnson, J.A.; Sadee, W. Regulatory polymorphism in vitamin K epoxide reductase complex subunit 1 (VKORC1) affects gene expression and warfarin dose requirement (2008), Blood, 112, 1013-1021.
[Lasseur 2007] Lasseur, R.; Grandemange, A.; Longin-Sauvageon, C.; Berny, P.; Benoit, E. Comparison of the inhibition effect of different anticoagulants on vitamin K epoxide reductase activity from warfarin-susceptible and resistant rat (2007), Pestic. Biochem. Physiol., 88, 203-208.
[Oner Ozgon 2008] Oner Ozgon, G.; Langaee, T.Y.; Feng, H.; Buyru, N.; Ulutin, T.; Hatemi, A.C.; Siva, A.; Saip, S.; Johnson, J.A. VKORC1 and CYP2C9 polymorphisms are associated with warfarin dose requirements in Turkish patients (2008), Eur. J. Clin. Pharmacol., 64, 889-894.
[Crosier 2009] Crosier, M.D.; Peter, I.; Booth, S.L.; Bennett, G.; Dawson-Hughes, B.; Ordovas, J.M. Association of sequence variations in vitamin K epoxide reductase and gamma-glutamyl carboxylase genes with biochemical measures of vitamin K status (2009), J. Nutr. Sci. Vitaminol., 55, 112-119.
[Tie 2008] Tie, J.K.; Stafford, D.W. Structure and function of vitamin K epoxide reductase (2008), Vitam. Horm., 78, 103-130.
[Berkner 2008] Berkner, K.L. Vitamin K-dependent carboxylation (2008), Vitam. Horm., 78, 131-156.
[Garcia 2008] Garcia, A.A.; Reitsma, P.H. VKORC1 and the vitamin K cycle (2008), Vitam. Horm., 78, 23-33.
[Choppin 2009] Choppin, A.; Irwin, I.; Lach, L.; McDonald, M.G.; Rettie, A.E.; Shao, L.; Becker, C.; Palme, M.P.; Paliard, X.; Bowersox, S.; Dennis, D.M.; Druzgala, P. Effect of tecarfarin, a novel vitamin K epoxide reductase inhibitor, on coagulation in beagle dogs (2009), Br. J. Pharmacol., 158, 1536-1547.
[Rishavy 2011] Rishavy, M.A.; Usubalieva, A.; Hallgren, K.W.; Berkner, K.L. Novel insight into the mechanism of the vitamin K oxidoreductase (VKOR): electron relay through Cys43 and Cys51 reduces VKOR to allow vitamin K reduction and facilitation of vitamin K-dependent protein carboxylation (2011), J. Biol. Chem., 286, 7267-7278.
[Hodroge 2011] Hodroge, A.; Longin-Sauvageon, C.; Fourel, I.; Benoit, E.; Lattard, V. Biochemical characterization of spontaneous mutants of rat VKORC1 involved in the resistance to antivitamin K anticoagulants (2011), Arch. Biochem. Biophys., 515, 14-20.
[Bevans 2013] Bevans, C.G.; Krettler, C.; Reinhart, C.; Tran, H.; Kossmann, K.; Watzka, M.; Oldenburg, J. Determination of the warfarin inhibition constant Ki for vitamin K 2,3-epoxide reductase complex subunit-1 (VKORC1) using an in vitro DTT-driven assay (2013), Biochim. Biophys. Acta, 1830, 4202-4210.
[Watanabe 2010] Watanabe, K.P.; Saengtienchai, A.; Tanaka, K.D.; Ikenaka, Y.; Ishizuka, M. Comparison of warfarin sensitivity between rat and bird species (2010), Comp. Biochem. Physiol. C, 152, 114-119.
[Van Horn 2013] Van Horn, W.D. Structural and functional insights into human vitamin K epoxide reductase and vitamin K epoxide reductase-like1 (2013), Crit. Rev. Biochem. Mol. Biol., 48, 357-372.
[Matagrin 2013] Matagrin, B.; Hodroge, A.; Montagut-Romans, A.; Andru, J.; Fourel, I.; Besse, S.; Benoit, E.; Lattard, V. New insights into the catalytic mechanism of vitamin K epoxide reductase (VKORC1) - The catalytic properties of the major mutations of rVKORC1 explain the biological cost associated to mutations (2013), FEBS Open Bio, 3, 144-150.
[Tie 2012] Tie, J.K.; Jin, D.Y.; Stafford, D.W. Human vitamin K epoxide reductase and its bacterial homologue have different membrane topologies and reaction mechanisms (2012), J. Biol. Chem., 287, 33945-33955.
[Tie 2013] Tie, J.K.; Jin, D.Y.; Tie, K.; Stafford, D.W. Evaluation of warfarin resistance using TALENs-mediated vitamin K epoxide reductase knockout HEK293 cells (2013), J. Thromb. Haemost., 11, 1556-1564.
[Fregin 2013] Fregin, A.; Czogalla, K.J.; Gansler, J.; Rost, S.; Taverna, M.; Watzka, M.; Bevans, C.G.; Mueller, C.R.; Oldenburg, J. A new cell culture-based assay quantifies vitamin K 2,3-epoxide reductase complex subunit 1 function and reveals warfarin resistance phenotypes not shown by the dithiothreitol-driven VKOR assay (2013), J. Thromb. Haemost., 11, 872-880.
[Chen 2012] Chen, D.; Cousins, E.; Sandford, G.; Nicholas, J. Human herpesvirus 8 viral interleukin-6 interacts with splice variant 2 of vitamin K epoxide reductase complex subunit 1 (2012), J. Virol., 86, 1577-1588.
[Rutkevich 2012] Rutkevich, L.A.; Williams, D.B. Vitamin K epoxide reductase contributes to protein disulfide formation and redox homeostasis within the endoplasmic reticulum (2012), Mol. Biol. Cell, 23, 2017-2027.
[Perez-Andreu 2012] Perez-Andreu, V.; Teruel, R.; Corral, J.; Roldan, V.; Garcia-Barbera, N.; Salloum-Asfar, S.; Gomez-Lechon, M.J.; Bourgeois, S.; Deloukas, P.; Wadelius, M.; Vicente, V.; Gonzalez-Conejero, R.; Martinez, C. miR-133a regulates vitamin K 2,3-epoxide reductase complex subunit 1 (VKORC1), a key protein in the vitamin K cycle (2012), Mol. Med., 18, 1466-1472.
[Cao 2016] Cao, Z.; van Lith, M.; Mitchell, L.J.; Pringle, M.A.; Inaba, K.; Bulleid, N.J. The membrane topology of vitamin K epoxide reductase is conserved between human isoforms and the bacterial enzyme (2016), Biochem. J., 473, 851-858 .
[Jaenecke 2015] Jaenecke, F.; Friedrich-Epler, B.; Parthier, C.; Stubbs, M.T. Membrane composition influences the activity of in vitro refolded human vitamin K epoxide reductase (2015), Biochemistry, 54, 6454-6461 .
[Ge 2017] Ge, B.; Zhang, Z.; Lam, T.T.; Zuo, Z. Puerarin offsets the anticoagulation effect of warfarin in rats by inducing rCyps, upregulating vitamin K epoxide reductase and inhibiting thrombomodulin (2017), Biopharm. Drug Dispos., 38, 33-49 .
[Itoh 2000] Itoh, S.; Onishi, S. Developmental changes of vitamin K epoxidase and reductase activities involved in the vitamin K cycle in human liver (2000), Early Hum. Dev., 57, 15-23 .
[Fernandez 2015] Fernandez, I.; Vijayakumar, P.; Marques, C.; Cancela, M.L.; Gavaia, P.J.; Laize, V. Zebrafish vitamin K epoxide reductases expression in vivo, along extracellular matrix mineralization and under phylloquinone and warfarin in vitro exposure (2015), Fish Physiol. Biochem., 41, 745-759 .
[Luong 2017] Luong, T.T.; Reardon-Robinson, M.E.; Siegel, S.D.; Ton-That, H. Reoxidation of the thiol-disulfide oxidoreductase MdbA by a bacterial vitamin K epoxide reductase in the biofilm-forming actinobacterium actinomyces oris (2017), J. Bacteriol., 199, e00817-16 .
[Tie 2014] Tie, J.K.; Jin, D.Y.; Stafford, D.W. Conserved loop cysteines of vitamin K epoxide reductase complex subunit 1-like 1 (VKORC1L1) are involved in its active site regeneration (2014), J. Biol. Chem., 289, 9396-9407 .
[Liu 2014] Liu, S.; Cheng, W.; Fowle Grider, R.; Shen, G.; Li, W. Structures of an intramembrane vitamin K epoxide reductase homolog reveal control mechanisms for electron transfer (2014), Nat. Commun., 5, 3110 .
[Shen 2017] Shen, G.; Cui, W.; Zhang, H.; Zhou, F.; Huang, W.; Liu, Q.; Yang, Y.; Li, S.; Bowman, G.R.; Sadler, J.E.; Gross, M.L.; Li, W. Warfarin traps human vitamin K epoxide reductase in an intermediate state during electron transfer (2017), Nat. Struct. Mol. Biol., 24, 69-76 .
[Bevans 2015] Bevans, C.G.; Krettler, C.; Reinhart, C.; Watzka, M.; Oldenburg, J. Phylogeny of the vitamin K 2,3-epoxide reductase (VKOR) family and evolutionary relationship to the disulfide bond formation protein B (DsbB) family (2015), Nutrients, 7, 6224-6249 .
[Tew 2017] Tew, B.Y.; Hong, T.B.; Otto-Duessel, M.; Elix, C.; Castro, E.; He, M.; Wu, X.; Pal, S.K.; Kalkum, M.; Jones, J.O. Vitamin K epoxide reductase regulation of androgen receptor activity (2017), Oncotarget, 8, 13818-13831 .
[Yu 2016] Yu, Z.B.; Yang, X.J.; Du, J.J.; Wan, C.M.; Xu, J.N.; Wang, W.J.; Feng, Y.G.; Wang, X.Y. A homologue of vitamin K epoxide reductase in Solanum lycopersicum is involved in resistance to osmotic stress (2016), Physiol. Plant., 156, 311-322 .
[Sinhadri 2017] Sinhadri, B.C.S.; Jin, D.Y.; Stafford, D.W.; Tie, J.K. Vitamin K epoxide reductase and its paralogous enzyme have different structures and functions (2017), Sci. Rep., 7, 17632 .
[Caspers 2015] Caspers, M.; Czogalla, K.J.; Liphardt, K.; Mueller, J.; Westhofen, P.; Watzka, M.; Oldenburg, J. Two enzymes catalyze vitamin K 2,3-epoxide reductase activity in mouse VKORC1 is highly expressed in exocrine tissues while VKORC1L1 is highly expressed in brain (2015), Thromb. Res., 135, 977-983 .
[Chatron 2020] Chatron, N.; Abi Khalil, R.; Benoit, E.; Lattard, V. Structural investigation of the vitamin K epoxide reductase (VKORC1) binding site with vitamin K (2020), Biochemistry, 59, 1351-1360.
[Wu 2018] Wu, S.; Chen, X.; Jin, D.Y.; Stafford, D.W.; Pedersen, L.G.; Tie, J.K. Warfarin and vitamin K epoxide reductase a molecular accounting for observed inhibition (2018), Blood, 132, 647-657.
[Li 2020] Li, S.; Liu, S.; Yang, Y.; Li, W. Characterization of warfarin inhibition kinetics requires stabilization of intramembrane vitamin K epoxide reductases (2020), J. Mol. Biol., 432, 5197-5208.
[Chen 2021] Chen, X.; Liu, Y.; Furukawa, N.; Jin, D.Y.; Paul Savage, G.; Stafford, D.W.; Suhara, Y.; Williams, C.M.; Tie, J.K. A novel vitamin K derived anticoagulant tolerant to genetic variations of vitamin K epoxide reductase (2021), J. Thromb. Haemost., 19, 689-700.